# Vindesine Action Pathway (New) (SMP0124551, PW126032)

Organism: Homo sapiens
Category: Metabolite Pathway / Drug Action

## Description
Vindesine is a semi-synthetic vinca alkaloid derived from vinblastine. This drug is used for the treatment of acute leukemia, malignant lymphoma, Hodgkin's disease, acute erythraemia, and acute panmyelosis. It is differentiated from natural alkaloids by its eight-catharanine ring. Administered intravenously, Vindesine acts on tumorous cells in the body to suppress their growth. Its main mechanism of action works by binding microtubules that are formed during the M phase of mitosis. This ceases the polymerization of microtubules, effectively pausing the cell at its G2/M phase. The disarray of microtubules induces two proteins; cellular tumor antigen p53 and cyclin-dependent kinase inhibitor p21. The latter protein works to inhibit cyclin-dependent kinases in the cell, which disrupt the phosphorylation of the apoptosis inhibitor Bcl-2. Bcl-2 suppresses apoptosis by regulating the permeability of the mitochondrial membrane but is unable to do so due to interrupted phosphorylation. The former protein, p53, acts on BAK and BAX to enact conformational changes, creating pores in the mitochondrial membrane that allow the exit of cytochrome c. Cytochrome c further activates caspases in the cell, which cleave essential cellular proteins. In this way, p53 and p21 work alongside each other to promote apoptosis and terminate unhealthy cells. Vindesine is especially valuable as a drug because it binds specifically to mitotic microtubules, likely decreasing its neurotoxicity.

## Proteins
Tubulin beta chain (TUBB, P07437); Cellular tumor antigen p53 (TP53, P04637); Cyclin-dependent kinase inhibitor 1 (CDKN1A, P38936); Cyclin-dependent kinase 4 (CDK4, P11802); Apoptosis regulator BAX (BAX, Q07812); Bcl-2 homologous antagonist/killer (BAK1, Q16611); Cytochrome c (CYCS, P99999); Apoptotic protease-activating factor 1 (APAF1, O14727); Apoptosis regulator Bcl-2 (BCL2, P10415)

## Compounds and other labels in the diagram
Adenosine diphosphate; Adenosine triphosphate; Apoptosis; Cell Death; Vindesine

## References
PMID 24404355, PMID 11368354, PMID 19193868, PMID 1339299, PMID 3523487, PMID 1508712, PMID 7652577, PMID 8528263, PMID 8221695, PMID 2849112, PMID 14702039, PMID 17974005, PMID 23246003